Catsper2 (MGI:MGI:2387404)
GO-CAM causal activity model. Organism: Mus musculus.

Annotated activities:
- Catsper2 acts causally upstream of or within fertilization [mutant phenotype: PMID 14657366]
- Catsper2 acts causally upstream of or within flagellated sperm motility [mutant phenotype: PMID 17227845]
- Catsper2 acts causally upstream of or within sperm capacitation [mutant phenotype: PMID 14657366]
Other statements:
- Catsper2 (located in sperm flagellum) [direct assay: PMID 14657366]